Relations of Homo sapiens INTS10 in Comparative Toxicogenomics Database, through Pathway Commons
Pathway Commons computed the links between genes from records about chemicals. Many just mean that two genes share a chemical or a treatment in the cited papers.

INTS10 is affected by (-)-epigallocatechin 3-gallate [PMID 22079256]; 17beta-hydroxy-5alpha-androstan-3-one [PMID 29581250]; 2-methylcholine [PMID 21179406]; CGP 52608 [PMID 28238834]; FR900359 [PMID 37730182]; N(alpha)-methyl-L-tryptophan [PMID 31054353]; Resveratrol [PMID 23557933]; acrolein [PMID 32699268]; all-trans-retinoic acid [PMID 33167477]; alpha-pinene [PMID 32699268]; cobalt dichloride [PMID 19320972]; copper(II) sulfate [PMID 19549813]; doxorubicin [PMID 29803840]; ethyl methanesulfonate [PMID 23649840]; hydrogen peroxide [PMID 20044591]; menadione [PMID 20044591]; methyl methanesulfonate [PMID 23649840]; ozone [PMID 32699268]; paracetamol [PMID 22230336]; potassium chromate [PMID 22079256]; temozolomide [PMID 31758290]; thimerosal [PMID 27188386]; trichostatin A [PMID 28542535]; valproic acid [PMID 23179753]; volatile organic compound [PMID 32699268].
INTS10 is in a complex with RORA.